# O-linked N-acetylglucosaminyltransferases
Organism: Homo sapiens
Source: HGNC, mainclass

Members (4):
- EOGT, OGT, POMGNT1, POMGNT2